Organism: Pseudoalteromonas translucida (strain TAC 125)

Member: 7-cyano-7-deazaguanine synthase, gene queC (PSHAa1116), UniProt Q3IKE8, EC 6.3.4.20
  7-carboxy-7-carbaguanine + NH4(+) + 2 ATP => 7-cyano-7-carbaguanine + 2 AMP + 2 diphosphate + 2 H(+) [RHEA:27982]
  7-carboxy-7-carbaguanine + ATP + H(+) => 7-carboxyadenylyl-7-carbaguanine + diphosphate [RHEA:85175]
  7-carboxyadenylyl-7-carbaguanine + NH4(+) => 7-amido-7-carbaguanine + AMP + 2 H(+) [RHEA:85179]
  7-amido-7-carbaguanine + ATP => 7-iminomethyladenylyl-7-carbaguanine + diphosphate [RHEA:85183]
  7-iminomethyladenylyl-7-carbaguanine => 7-cyano-7-carbaguanine + AMP + H(+) [RHEA:85187]
  Cofactors: Zn(2+)
  Function: Catalyzes the ATP-dependent conversion of 7-carboxy-7-deazaguanine (CDG) to 7-cyano-7-deazaguanine (preQ(0)).
  Evidence for the pathway: by sequence model

Pathway: 7-cyano-7-deazaguanine biosynthesis (purine metabolism) in Pseudoalteromonas translucida (strain TAC 125).
